Expanded view of the glycerol pathway
A Rare Co-occurrence of Duchenne Muscular Dystrophy and Glycerol Kinase Deficiency Associated With Xp21 Contiguous Gene Deletion Syndrome: A Case Report. Alexander Muacevic, et al. Cureus. 2025 Dec 25;17(12). PMC12831191, F4

Due to the absence of glycerol kinase, glycerol is not phosphorylated into glycerol-3-phosphate, which affects gluconeogenesis and can lead to hypoglycemia. In contrast, glycerol accumulates in the blood and urine (detected as pseudohypertriglyceridemia) and is diverted to glycolysis, increasing lactate and pyruvate levels, contributing to metabolic acidosis.Created on https://BioRender.com
